Chorismate biosynthesis in Yersinia pestis (strain Pestoides F)

Class: Metabolic intermediate biosynthesis

Sub-pathway: chorismate from D-erythrose 4-phosphate and phosphoenolpyruvate
Step 2 of 7: 3-dehydroquinate synthase, gene aroB (YPDSF_0079), UniProt A4TGU2, EC 4.2.3.4
  7-phospho-2-dehydro-3-deoxy-D-arabino-heptonate = 3-dehydroquinate + phosphate [RHEA:21968]
  Cofactors: Co(2+), Zn(2+), NAD(+)
  Location: Cytoplasm
  Evidence for the pathway: by sequence model
Step 3 of 7: 3-dehydroquinate dehydratase, gene aroQ (YPDSF_0267), UniProt A4THC4, EC 4.2.1.10
  3-dehydroquinate = 3-dehydroshikimate + H2O [RHEA:21096]
  Function: Catalyzes a trans-dehydration via an enolate intermediate.
  Evidence for the pathway: by sequence model
Step 4 of 7: Shikimate dehydrogenase (NADP(+)), gene aroE (YPDSF_0169), UniProt A4TH28, EC 1.1.1.25
  shikimate + NADP(+) = 3-dehydroshikimate + NADPH + H(+) [RHEA:17737]
  Evidence for the pathway: by sequence model
Step 5 of 7: Shikimate kinase 1, gene aroK (YPDSF_0078), UniProt A4TGU1, EC 2.7.1.71
  shikimate + ATP = 3-phosphoshikimate + ADP + H(+) [RHEA:13121]
  Cofactors: Mg(2+)
  Location: Cytoplasm
  Function: Catalyzes the specific phosphorylation of the 3-hydroxyl group of shikimic acid using ATP as a cosubstrate.
  Evidence for the pathway: by sequence model
Step 5 of 7: Shikimate kinase 2, gene aroL (YPDSF_2844), UniProt A4TPJ4, EC 2.7.1.71
  shikimate + ATP = 3-phosphoshikimate + ADP + H(+) [RHEA:13121]
  Cofactors: Mg(2+)
  Location: Cytoplasm
  Function: Catalyzes the specific phosphorylation of the 3-hydroxyl group of shikimic acid using ATP as a cosubstrate.
  Evidence for the pathway: by sequence model
Step 6 of 7: 3-phosphoshikimate 1-carboxyvinyltransferase, gene aroA (YPDSF_2305), UniProt A4TN18, EC 2.5.1.19
  3-phosphoshikimate + phosphoenolpyruvate => 5-O-(1-carboxyvinyl)-3-phosphoshikimate + phosphate [RHEA:21256]
  Location: Cytoplasm
  Evidence for the pathway: by sequence model
Step 7 of 7: Chorismate synthase, gene aroC (YPDSF_2009), UniProt A4TM78, EC 4.2.3.5
  5-O-(1-carboxyvinyl)-3-phosphoshikimate = chorismate + phosphate [RHEA:21020]
  Cofactors: FMNH2
  Evidence for the pathway: by sequence model
